Data on one enzyme class from the literature (BRENDA)
Reaction: aclacinomycin N + O2 = aclacinomycin A + H2O2
Natural substrates and products in Streptomyces galilaeus: 2 aclacinomycin N + O2 -> 2 aclacinomycin A + H2O2 (the bifunctional enzyme catalyzes the last two steps in the biosynthesis of polyketide antibiotics of the aclacinomycin group, the oxidation of the terminal sugar moiety rhodinose to cinerulose A and the oxidation of cinerulose A to L-aculose) [Alexeev 2007]
Substrates and products in Streptomyces galilaeus: 2 aclacinomycin N + O2 -> 2 aclacinomycin A + H2O2 (bifunctional enzyme. The two different reactions of AknOx are catalyzed in the same active site but by different active site residues. Tyr450 is responsible for proton removal from the C4 hydroxyl group in the first reaction, the oxidation of rhodinose to cinerulose A. Tyr378 acts as a catalytic base involved in proton abstraction from C3 of cinerulose A in the second reaction, for formation L-aculose) [Alexeev 2007]
Cofactors in Streptomyces galilaeus: FAD (a flavoprotein. The cofactor is bicovalently attached to His70 and Cys130 as 8alpha-Ndelta1-histidyl, 6-S-cysteinyl FAD) [Alexeev 2007]
Function in Streptomyces galilaeus: physiological function (the bifunctional enzyme catalyzes the last two steps in the biosynthesis of polyketide antibiotics of the aclacinomycin group, the oxidation of the terminal sugar moiety rhodinose to cinerulose A and the oxidation of cinerulose A to L-aculose) [Alexeev 2007]
Variants in Streptomyces galilaeus: E374A (80-100% of activity compared to wild-type enzyme, oxidation of aclacinomycin N) [Alexeev 2007]; E374Q (80-100% of activity compared to wild-type enzyme, oxidation of aclacinomycin N) [Alexeev 2007]; H271A (activity is identical to wild-type activity, oxidation of aclacinomycin N) [Alexeev 2007]; S376A (80-100% of activity compared to wild-type enzyme, oxidation of aclacinomycin N) [Alexeev 2007]; Y144F (5% of activity compared to wild-type enzyme, oxidation of aclacinomycin N) [Alexeev 2007]; Y378F (activity is identical to wild-type activity, oxidation of aclacinomycin N) [Alexeev 2007]; Y378F/Y144F (inactive mutant enzyme, oxidation of aclacinomycin N) [Alexeev 2007]; Y378F/Y450F (4% of activity compared to wild-type enzyme, oxidation of aclacinomycin N) [Alexeev 2007]; Y378F/Y450F/Y144F (inactive mutant enzyme, oxidation of aclacinomycin N) [Alexeev 2007]; Y450F (1-2% of activity compared to wild-type enzyme, oxidation of aclacinomycin N) [Alexeev 2007]; Y450F/Y144F (inactive mutant enzyme, oxidation of aclacinomycin N) [Alexeev 2007]
Crystal structure in Streptomyces galilaeus: hanging-drop vapour-diffusion technique, crystals show this type of multidomain twinning [Sultana 2007]; crystal structure of AknOx with bound FAD and the product aclacinomycin Y, refined to 1.65 A resolution [Alexeev 2007]
Cofactors in Streptomyces peucetius: FAD [Karuppasamy 2015]
Function in Streptomyces peucetius: malfunction (an enzyme deletion mutant shows partial loss in self-resistance against daunorubicin) [Karuppasamy 2015]
Subunits in Streptomyces peucetius: x * 54000, SDS-PAGE [Karuppasamy 2015]
Molecular weight in Streptomyces peucetius: 54000 Da (x * 54000, SDS-PAGE) [Karuppasamy 2015]
Cloning in Streptomyces peucetius: expressed in Escherichia coli M15pREP4 cells [Karuppasamy 2015]
Purification in Streptomyces peucetius: Ni-agarose column chromatography [Karuppasamy 2015]

Enzyme: EC 1.1.3.45: aclacinomycin-N oxidase.
Class: Oxidoreductases > Acting on the CH-OH group of donors > With oxygen as acceptor
Synonyms: aclacinomycin oxidoreductase, AknOx, dnrW
BRENDA pathways: aclacinomycin biosynthesis
KEGG pathways: Biosynthesis of secondary metabolites; Biosynthesis of type II polyketide products
MetaCyc pathways: aclacinomycin biosynthesis
Protein in Streptomyces galilaeus: aknOx (Q0PCD7) [Sultana 2007]; studied in [Alexeev 2007]
Names used in Streptomyces galilaeus: AknOx [Sultana 2007, Alexeev 2007]
Protein in Streptomyces peucetius: studied in [Karuppasamy 2015]
Names used in Streptomyces peucetius: aclacinomycin oxidoreductase [Karuppasamy 2015]; dnrW [Karuppasamy 2015]
Protein in Streptomyces peucetius ATCC 29,050: studied in [Karuppasamy 2015]

References:
[Sultana 2007] Sultana, A.; Alexeev, I.; Kursula, I.; Mäntsälä, P.; Niemi, J.; Schneider, G. Structure determination by multiwavelength anomalous diffraction of aclacinomycin oxidoreductase: indications of multidomain pseudomerohedral twinning (2007), Acta Crystallogr. Sect. D, 63, 149-159.
[Alexeev 2007] Alexeev, I.; Sultana, A.; Mäntsälä, P.; Niemi, J.; Schneider, G. Aclacinomycin oxidoreductase (AknOx) from the biosynthetic pathway of the antibiotic aclacinomycin is an unusual flavoenzyme with a dual active site (2007), Proc. Natl. Acad. Sci. USA, 104, 6170-6175.
[Karuppasamy 2015] Karuppasamy, K.; Srinivasan, P.; Ashokkumar, B.; Tiwari, R.; Kanagarajadurai, K.; Prasad, R. Partial loss of self-resistance to daunorubicin in drrD mutant of Streptomyces peucetius (2015), Biochem. Eng. J., 102, 98-107.